Regulon: LndYR regulon
Species: Streptomyces griseus subsp. griseus NBRC 13350
Database: RegPrecise 3
Biological process: Antibiotic resistance
Regulator family: GntR/Others
Regulator locus tag: SGR_2538, SGR_3939, SGR_3238
Regulog: LndYR - Streptomycetaceae
Regulator type: Transcription factor
Size: 9 genes in 3 operons
Method: comparative genomics reconstruction; positions are relative to the first gene's start codon

Regulated operons:
Operon lndWA-lndWP-lndYR
  Site: ATTCCATTAATTGACTAATGGAAT at -28 (score 5.7)
  lndWA (SGR_3236): Landomycin ABC transporter, ATP-binding protein
  lndWP (SGR_3237): Landomycin ABC transporter, permease protein
  lndYR (SGR_3238): Transcriptional regulator of landomycin production, GntR family
Operon SGR_2538-SGR_2537-SGR_2536
  Site: ATAGTGCTAGGCAACTAGATAAAT at -22 (score 4.6)
  SGR_2538: putative GntR-family transcriptional regulator
  SGR_2537: putative ABC transporter ATP-binding protein
  SGR_2536: putative transmembrane transport protein
Operon lndYR-lndWA-lndWP
  Site: CTTTCACTACTCAATTAGTGAAAG at -25 (score 5.9)
  lndYR (SGR_3939): Transcriptional regulator of landomycin production, GntR family
  lndWA (SGR_3938): Landomycin ABC transporter, ATP-binding protein
  lndWP (SGR_3937): Landomycin ABC transporter, permease protein
